Ortholog: multiple sugar transport system permease protein
KEGG ortholog K02025
Symbol: ABC.MS.P

[Functional classification]
  KEGG Orthology (KO) > Brite Hierarchies > Protein families: signaling and cellular processes > Transporters
  Transporters > ABC transporters, prokaryotic type > Saccharide, polyol, and lipid transporters > Putative multiple sugar transporter

[Genes in model organisms]
  Escherichia coli K-12 MG1655: ycjO
  Mycobacterium tuberculosis H37Rv: Rv2040c, uspA

[Cross-references]
  COG: COG1175
  TC: 3.A.1.1

[References]
  Schneider E. ABC transporters catalyzing carbohydrate uptake. Res Microbiol 152:303-10 (2001) doi:10.1016/S0923-2508(01)01201-3
